Regulon: SCO6974 regulon
Species: Streptomyces coelicolor A3(2)
Database: Abasy Atlas

Repressed targets (9):
- SCO2726: weak evidence
- SCO6256: strong evidence
- SCO6981: weak evidence
- SCO6980: weak evidence
- SCO6982: weak evidence
- SCO6978: strong evidence
- SCO6979: strong evidence
- SCO6975: weak evidence
- SCO6976: weak evidence

Targets with no stated sign (2):
- SCO2727: strong evidence
- SCO6985: strong evidence
